The regulatory role of mmu-miR-146b-5p,which directly inhibits HMGB1 expression and translocation, engages in the NFKB signaling pathway, and reduces levels of inflammatory mediators
MiR- 146b-5p inhibits Candida albicans-induced inflammatory response through targeting HMGB1 in mouse primary peritoneal macrophages. Jing Cheng, et al. Heliyon. 2025 Jan 15;11(1). PMC11751530, F9

Proposed model for the regulatory role of mmu-miR-146b-5p,which directly inhibits HMGB1 expression and translocation, engages in the NF-κB signaling pathway, and reduces levels of inflammatory mediators. - - - -:Cytoplasmic-nuclear boundary; ↑:Increase expression; _|_:Inhibit expression; ⓟ:Phosphorylation; Ub: Ubiquitin; NEMO: The NF-κB essential modulator NEMO, a regulatory scaffold protein without enzymatic activity. ① During C. albicans infection, HMGB1 translocates and activates the NF-κB signaling pathway (p-IKK, IKK, P-IκBα, IκBα, NF-κB p65) and the inflammatory response (TNF-α and IL-6). ② mmu-miR-146b-5p specifically binds to the 3′-UTR of HMGB1, inhibits HMGB1 expression and translocation, suppresses NF-κB pathway (p-IKK, IKK, P-IκBα, IκBα, NF-κB p65) activation, and reduces the release of inflammatory mediators(TNF-α and IL-6)

Candidate Homo sapiens genes, from OCR of the figure and alias matching: HMGB1, IKBKG, CD40, ARHGEF7, ASCC1, H3P40, RELA, SYT1, GORASP1, WNK1, CHUK, IKBKB, NFKB1, IL6, TNF
